Enzyme: 2,3',4,6-tetrahydroxybenzophenone synthase
EC 2.3.1.151
Class: Transferases > Acyltransferases > Transferring groups other than aminoacyl groups
Systematic name: malonyl-CoA:3-hydroxybenzoyl-CoA malonyltransferase (decarboxylating, 2,3',4,6-tetrahydroxybenzophenone-forming)
Also called: benzophenone synthase (ambiguous); BPS (ambiguous)

## Reaction
3 malonyl-CoA + 3-hydroxybenzoyl-CoA = 4 CoA + 2,3',4,6-tetrahydroxybenzophenone + 3 CO2

## Reactions in KEGG
3 Malonyl-CoA + 3-Hydroxybenzoyl-CoA <=> 4 CoA + 2,3',4,6-Tetrahydroxybenzophenone + 3 CO2 (R04709)

## Substrates
malonyl-CoA; 3-hydroxybenzoyl-CoA

## Products
CoA; 2,3',4,6-tetrahydroxybenzophenone; CO2

## Comment
Involved in the biosynthesis of plant xanthones. Benzoyl-CoA can replace 3-hydroxybenzoyl-CoA (cf. EC 2.3.1.220, 2,4,6-trihydroxybenzophenone synthase).

## History
EC 2.3.1.151 created 1999, modified 2013

## References
Beerhues L. Benzophenone synthase from cultured cells of Centaurium erythraea. FEBS Lett 383:264-6 (1996) PMID:8925910
